# Multiple Sclerosis, Acute Fulminating
Organism: Homo sapiens
Source: DisGeNet, disease

Members (43):
1. APOE, BCHE, CASP1, CBLB, CD40, CD58, CD6, CLDN11, CLEC16A, CNR1, GC, HLA-DPB1, HLA-DQB1, HLA-DRA, HLA-DRB1, ICAM1, IFNB1, IFNG, IL10, IL12A, IL17A, IL1B, IL1RN, IL2RA, IL7, IL7R, IRF8, KCNJ10, KIF1B, MCAM, NLRP3, P2RX7, POMC, RBPJ, SELE, SLC11A1, STAT4, TNFAIP3, TNFRSF1A, TNFSF14, TYK2, VCAM1, VDR